Organism: Helicobacter pylori (strain Shi470)

Member: Acyl carrier protein, gene acpP (HPSH_04075), UniProt B2UTR8
  Location: Cytoplasm
  Function: Carrier of the growing fatty acid chain in fatty acid biosynthesis.
  Evidence for the pathway: by sequence model
Member: Beta-ketoacyl-[acyl-carrier-protein] synthase III, gene fabH (HPSH_01035), UniProt B2US32, EC 2.3.1.180
  malonyl-[ACP] + acetyl-CoA + H(+) = 3-oxobutanoyl-[ACP] + CO2 + CoA [RHEA:12080]
  Location: Cytoplasm
  Function: Catalyzes the condensation reaction of fatty acid synthesis by the addition to an acyl acceptor of two carbons from malonyl-ACP. Catalyzes the first condensation reaction which initiates fatty acid synthesis and may therefore play a role in governing the total rate of fatty acid production. Possesses both acetoacetyl-ACP synthase and acetyl transacylase activities. Its substrate specificity determines the biosynthesis of branched-chain and/or straight-chain of fatty acids.
  Evidence for the pathway: by sequence model

Pathway: fatty acid biosynthesis (lipid metabolism) in Helicobacter pylori (strain Shi470).
